# PPP3CC
Organism: Homo sapiens

Complexes listed under this subunit:
1. PPP3CC, PPP3R2 [KEGG-MEDICUS]